Causal activity model. Organism: Caenorhabditis elegans.

1. RNA endonuclease activity, enabled by ire-1 [mutant phenotype: PMID 11779465]
   input: xbp-1 [PMID 11779465]
   part of: IRE1-mediated unfolded protein response [PMID 11779465]
2. RNA ligase (ATP) activity, enabled by rtcb-1 [mutant phenotype: PMID 25366321, PMID 25429148]
   input: xbp-1 [PMID 25366321, PMID 25429148]
   part of: IRE1-mediated unfolded protein response [PMID 25366321, PMID 25429148]
3. aldehyde oxidase activity, enabled by gad-3 [sequence similarity: PMID 24077178]
   part of: IRE1-mediated unfolded protein response [PMID 12186849, PMID 16184190]
4. ATP hydrolysis activity, enabled by hsp-3 [sequence similarity: PMID 2225768]
   part of: IRE1-mediated unfolded protein response [PMID 11779465, PMID 12186849]
5. UDP-glucose:glycoprotein glucosyltransferase activity, enabled by uggt-1 [genetic interaction: PMID 22073243]
   part of: IRE1-mediated unfolded protein response [PMID 22073243]
6. RNA polymerase II transcription regulatory region sequence-specific DNA binding, enabled by xbp-1 [direct assay: PMID 24068940]
   part of: IRE1-mediated unfolded protein response [PMID 11779465, PMID 25298520]
7. calcium ion binding, enabled by crt-1 [direct assay: PMID 11553721]
   part of: IRE1-mediated unfolded protein response [PMID 16256074, PMID 17651753]
8. calcium ion binding, enabled by cnx-1 [direct assay: PMID 16256074]
   part of: IRE1-mediated unfolded protein response [PMID 16256074, PMID 17651753]
9. Hsp70 protein binding, enabled by skn-1 [physical interaction: PMID 24068940]
   part of: IRE1-mediated unfolded protein response [PMID 24068940]
10. protein disulfide isomerase activity, enabled by pdi-6 [sequence similarity: PMID 27386166]
   part of: negative regulation of IRE1-mediated unfolded protein response [PMID 24508390]
11. P-type calcium transporter activity, enabled by sca-1 [direct assay: PMID 11559701]
   part of: IRE1-mediated unfolded protein response [PMID 15907843, PMID 16184190]
12. protein disulfide isomerase activity, enabled by pdi-2 [direct assay: PMID 12424233, PMID 17711389, PMID 8760355]
   part of: IRE1-mediated unfolded protein response [PMID 12186849]
13. octopamine receptor activity, enabled by octr-1 [direct assay: PMID 22124329]
   part of: regulation of IRE1-mediated unfolded protein response [PMID 22791024]
14. serine-type endopeptidase inhibitor activity, enabled by srp-7 [sequence similarity: PMID 16146754]
   part of: IRE1-mediated unfolded protein response [PMID 12186849, PMID 16184190]
15. G protein activity, enabled by warf-1 [sequence similarity: GO_REF:0000024]
   part of: IRE1-mediated unfolded protein response [PMID 12186849]
16. glycolipid binding, enabled by lec-8 [direct assay: PMID 19635802]
   part of: IRE1-mediated unfolded protein response [PMID 12186849]
17. choline kinase activity, enabled by ckb-2 [direct assay: PMID 12758145]
   part of: IRE1-mediated unfolded protein response [PMID 12186849, PMID 16184190, PMID 25652260]
18. GDP-mannose 4,6-dehydratase activity, enabled by bre-1 [direct assay: PMID 16650000]
   part of: IRE1-mediated unfolded protein response [PMID 12186849]
19. activity of cdr-4 [high throughput expression pattern: PMID 12186849]
   is causally upstream of or within IRE1-mediated unfolded protein response [high throughput expression pattern: PMID 12186849]
20. structural constituent of cuticle, enabled by col-109 [obsolete inference from experimental data: GO_REF:0000002]
   part of: IRE1-mediated unfolded protein response [PMID 12186849]
21. protein folding chaperone, enabled by hsp-70 [sequence similarity: GO_REF:0000024]
   part of: IRE1-mediated unfolded protein response [PMID 12186849]
22. unfolded protein holdase activity, enabled by hsp-16.48 [sequence similarity: GO_REF:0000024]
   part of: IRE1-mediated unfolded protein response [PMID 12186849]
23. unfolded protein holdase activity, enabled by hsp-16.41 [sequence similarity: GO_REF:0000024]
   part of: IRE1-mediated unfolded protein response [PMID 12186849]
24. adenyl-nucleotide exchange factor activity, enabled by CELE_T14G8.3 [sequence similarity: GO_REF:0000024]
   part of: IRE1-mediated unfolded protein response [PMID 12186849]
25. activity of CELE_F41B4.3 [high throughput expression pattern: PMID 12186849]
   is causally upstream of or within IRE1-mediated unfolded protein response [high throughput expression pattern: PMID 12186849]
26. activity of idpc-5 [high throughput expression pattern: PMID 12186849]
   is causally upstream of or within IRE1-mediated unfolded protein response [high throughput expression pattern: PMID 12186849]
27. activity of idpc-2 [high throughput expression pattern: PMID 12186849]
   is causally upstream of or within IRE1-mediated unfolded protein response [high throughput expression pattern: PMID 12186849]
28. activity of bus-5 [high throughput expression pattern: PMID 12186849]
   is causally upstream of or within IRE1-mediated unfolded protein response [high throughput expression pattern: PMID 12186849]
29. protein disulfide isomerase activity, enabled by C14B9.2 [sequence similarity: PMID 22899914]
   part of: IRE1-mediated unfolded protein response [PMID 12186849]
30. unfolded protein holdase activity, enabled by hsp-16.1 [sequence similarity: GO_REF:0000024]
   part of: IRE1-mediated unfolded protein response [PMID 12186849]
31. unfolded protein holdase activity, enabled by hsp-16.48 [sequence similarity: GO_REF:0000024]
   part of: IRE1-mediated unfolded protein response [PMID 12186849]
32. lipid transfer activity, enabled by dsc-4 [sequence similarity: PMID 14657502]
   part of: IRE1-mediated unfolded protein response [PMID 12186849, PMID 16184190]
33. activity of CELE_Y41C4A.11 [high throughput expression pattern: PMID 12186849]
   is causally upstream of or within IRE1-mediated unfolded protein response [high throughput expression pattern: PMID 12186849]
34. disulfide oxidoreductase activity, enabled by dnj-27 [evidence: GO_REF:0000002]
   part of: IRE1-mediated unfolded protein response [PMID 16184190, PMID 23641861]
35. activity of dnj-28 [high throughput expression pattern: PMID 16184190]
   is causally upstream of or within PERK-mediated unfolded protein response [high throughput expression pattern: PMID 16184190]
36. oxidoreductase activity, acting on a sulfur group of donors, disulfide as acceptor, enabled by ero-1 [evidence: GO_REF:0000002]
   part of: IRE1-mediated unfolded protein response [PMID 16184190, PMID 27540856]
37. activity of CELE_R12E2.13 [high throughput expression pattern: PMID 16184190]
   is causally upstream of or within IRE1-mediated unfolded protein response [high throughput expression pattern: PMID 16184190]
38. activity of CELE_ZK1307.8 [high throughput expression pattern: PMID 16184190]
   is causally upstream of or within IRE1-mediated unfolded protein response [high throughput expression pattern: PMID 16184190]
39. protein disulfide isomerase activity, enabled by pdi-1 [biological aspect of ancestor, direct assay, evidence: GO_REF:0000003, GO_REF:0000033, PMID 12424233, PMID 17711389, PMID 8760355]
   part of: IRE1-mediated unfolded protein response [PMID 16184190]
40. peptidase activity, enabled by sec-11 [biological aspect of ancestor, evidence: GO_REF:0000002, GO_REF:0000033]
   part of: IRE1-mediated unfolded protein response [PMID 16184190]
41. peptidase activity, enabled by spcs-1 [evidence: GO_REF:0000002]
   part of: IRE1-mediated unfolded protein response [PMID 16184190]
42. peptidase activity, enabled by spcs-2 [biological aspect of ancestor, evidence: GO_REF:0000002, GO_REF:0000033]
   part of: IRE1-mediated unfolded protein response [PMID 16184190]
43. aspartic endopeptidase activity, intramembrane cleaving, enabled by imp-2 [biological aspect of ancestor: GO_REF:0000033]
   part of: IRE1-mediated unfolded protein response [PMID 16184190]
44. peptidase activity, enabled by spcs-3 [biological aspect of ancestor, evidence: GO_REF:0000002, GO_REF:0000033]
   part of: IRE1-mediated unfolded protein response [PMID 16184190]
45. activity of ubxn-1 [high throughput expression pattern: PMID 16184190]
   is causally upstream of or within IRE1-mediated unfolded protein response [high throughput expression pattern: PMID 16184190]
46. hydrolase activity, enabled by lips-11 [evidence: GO_REF:0000002]
   part of: IRE1-mediated unfolded protein response [PMID 16184190]
47. 1-acylglycerol-3-phosphate O-acyltransferase activity, enabled by acl-12 [evidence: GO_REF:0000003]
   part of: IRE1-mediated unfolded protein response [PMID 16184190]
48. catalytic activity, enabled by acs-11 [evidence: GO_REF:0000002]
   part of: IRE1-mediated unfolded protein response [PMID 16184190]
49. protein binding, enabled by gfat-1 [physical interaction: PMID 26780296]
   part of: IRE1-mediated unfolded protein response [PMID 16184190]
50. UDP-N-acetylglucosamine 4-epimerase activity, enabled by gale-1 [evidence, mutant phenotype: GO_REF:0000003, PMID 25298520]
   part of: IRE1-mediated unfolded protein response [PMID 16184190]
51. dolichyl-diphosphooligosaccharide-protein glycotransferase activity, enabled by ostb-1 [biological aspect of ancestor: GO_REF:0000033]
   part of: IRE1-mediated unfolded protein response [PMID 16184190]
52. polypeptide N-acetylgalactosaminyltransferase activity, enabled by gly-5 [biological aspect of ancestor, direct assay, evidence: GO_REF:0000003, GO_REF:0000033, PMID 9525933]
   part of: IRE1-mediated unfolded protein response [PMID 16184190]
53. mannose-1-phosphate guanylyltransferase (GTP) activity, enabled by tag-335 [evidence: GO_REF:0000003]
   part of: IRE1-mediated unfolded protein response [PMID 16184190]
54. phosphomannomutase activity, enabled by F52B11.2 [biological aspect of ancestor, evidence: GO_REF:0000002, GO_REF:0000003, GO_REF:0000033]
   part of: IRE1-mediated unfolded protein response [PMID 16184190]
55. GDP-L-fucose synthase activity, enabled by ger-1 [biological aspect of ancestor, direct assay, evidence: GO_REF:0000003, GO_REF:0000033, PMID 16650000]
   part of: IRE1-mediated unfolded protein response [PMID 16184190]
56. activity of mpdu-1 [high throughput expression pattern: PMID 16184190]
   is causally upstream of or within IRE1-mediated unfolded protein response [high throughput expression pattern: PMID 16184190]
57. activity of bca-1 [high throughput expression pattern: PMID 16184190]
   is causally upstream of or within IRE1-mediated unfolded protein response [high throughput expression pattern: PMID 16184190]
58. activity of CELE_T13C5.6 [high throughput expression pattern: PMID 16184190]
   is causally upstream of or within IRE1-mediated unfolded protein response [high throughput expression pattern: PMID 16184190]
59. activity of CELE_Y38F1A.2 [high throughput expression pattern: PMID 16184190]
   is causally upstream of or within IRE1-mediated unfolded protein response [high throughput expression pattern: PMID 16184190]
60. activity of CELE_T06D8.9 [high throughput expression pattern: PMID 16184190]
   is causally upstream of or within IRE1-mediated unfolded protein response [high throughput expression pattern: PMID 16184190]
61. activity of CELE_Y41E3.8 [high throughput expression pattern: PMID 16184190]
   is causally upstream of or within IRE1-mediated unfolded protein response [high throughput expression pattern: PMID 16184190]
62. activity of rrf-2 [high throughput expression pattern: PMID 16184190]
   is causally upstream of or within IRE1-mediated unfolded protein response [high throughput expression pattern: PMID 16184190]
63. activity of nlp-28 [high throughput expression pattern: PMID 16184190]
   is causally upstream of or within IRE1-mediated unfolded protein response [high throughput expression pattern: PMID 16184190]
64. activity of CELE_Y54G2A.18 [high throughput expression pattern: PMID 16184190]
   is causally upstream of or within IRE1-mediated unfolded protein response [high throughput expression pattern: PMID 16184190]
65. activity of cdkr-3 [no data found: GO_REF:0000015]
   part of: IRE1-mediated unfolded protein response [PMID 16184190]
66. nucleic acid binding, enabled by vsra-1 [evidence: GO_REF:0000002]
   part of: IRE1-mediated unfolded protein response [PMID 16184190]
67. calcium ion binding, enabled by calu-1 [direct assay, evidence: GO_REF:0000002, PMID 19695248]
   part of: IRE1-mediated unfolded protein response [PMID 16184190]
68. calcium-induced calcium release activity, enabled by unc-68 [biological aspect of ancestor: GO_REF:0000033]
   part of: IRE1-mediated unfolded protein response [PMID 16184190]
69. activity of tag-353 [high throughput expression pattern: PMID 16184190]
   is causally upstream of or within IRE1-mediated unfolded protein response [high throughput expression pattern: PMID 16184190]
70. activity of fis-2 [high throughput expression pattern: PMID 16184190]
   is causally upstream of or within IRE1-mediated unfolded protein response [high throughput expression pattern: PMID 16184190]
71. ribosomal large subunit binding, enabled by mals-1 [biological aspect of ancestor: GO_REF:0000033]
   part of: IRE1-mediated unfolded protein response [PMID 16184190]
72. ATP-dependent peptidase activity, enabled by lonp-1 [biological aspect of ancestor, evidence: GO_REF:0000002, GO_REF:0000033]
   part of: IRE1-mediated unfolded protein response [PMID 16184190]
73. activity of irld-6 [high throughput expression pattern: PMID 16184190]
   is causally upstream of or within IRE1-mediated unfolded protein response [high throughput expression pattern: PMID 16184190]
74. activity of sre-23 [high throughput expression pattern: PMID 16184190]
   is causally upstream of or within IRE1-mediated unfolded protein response [high throughput expression pattern: PMID 16184190]
75. activity of CELE_F46C5.9 [high throughput expression pattern: PMID 16184190]
   is causally upstream of or within IRE1-mediated unfolded protein response [high throughput expression pattern: PMID 16184190]
76. activity of sec-12 [high throughput expression pattern: PMID 16184190]
   is causally upstream of or within IRE1-mediated unfolded protein response [high throughput expression pattern: PMID 16184190]
77. activity of frpr-11 [high throughput expression pattern: PMID 16184190]
   is causally upstream of or within IRE1-mediated unfolded protein response [high throughput expression pattern: PMID 16184190]
78. activity of CELE_F22E5.6 [high throughput expression pattern: PMID 16184190]
   is causally upstream of or within IRE1-mediated unfolded protein response [high throughput expression pattern: PMID 16184190]
79. activity of sdz-35 [high throughput expression pattern: PMID 16184190]
   is causally upstream of or within IRE1-mediated unfolded protein response [high throughput expression pattern: PMID 16184190]
80. activity of catp-3 [high throughput expression pattern: PMID 16184190]
   is causally upstream of or within IRE1-mediated unfolded protein response [high throughput expression pattern: PMID 16184190]
81. copper ion binding, enabled by cutc-1 [evidence: GO_REF:0000002]
   part of: IRE1-mediated unfolded protein response [PMID 16184190]
82. oligopeptide transmembrane transporter activity, enabled by pept-2 [evidence: GO_REF:0000002]
   part of: IRE1-mediated unfolded protein response [PMID 16184190]
83. UDP-galactose transmembrane transporter activity, enabled by hut-1 [biological aspect of ancestor: GO_REF:0000033]
   part of: IRE1-mediated unfolded protein response [PMID 16184190]
84. calcium ion binding, enabled by crld-1 [evidence: GO_REF:0000002]
   part of: IRE1-mediated unfolded protein response [PMID 16184190]
85. activity of fipr-24 [high throughput expression pattern: PMID 16184190]
   is causally upstream of or within IRE1-mediated unfolded protein response [high throughput expression pattern: PMID 16184190]
86. procollagen-proline 4-dioxygenase activity, enabled by dpy-18 [direct assay, evidence: GO_REF:0000002, GO_REF:0000003, PMID 15590633]
   part of: IRE1-mediated unfolded protein response [PMID 16184190]
87. activity of C36B7.6 [high throughput expression pattern: PMID 16184190]
   is causally upstream of or within IRE1-mediated unfolded protein response [high throughput expression pattern: PMID 16184190]
88. protein-cysteine S-palmitoyltransferase activity, enabled by dhhc-10 [biological aspect of ancestor, evidence: GO_REF:0000003, GO_REF:0000033]
   part of: IRE1-mediated unfolded protein response [PMID 16184190]
89. ubiquitin protein ligase activity, enabled by sel-11 [evidence: GO_REF:0000002]
   part of: IRE1-mediated unfolded protein response [PMID 16184190]
90. ubiquitin-protein transferase activity, enabled by sel-1 [sequence similarity: PMID 9043078]
   part of: IRE1-mediated unfolded protein response [PMID 16184190]
91. protein binding, enabled by cdc-48.2 [physical interaction: PMID 14704431, PMID 19123269]
   part of: IRE1-mediated unfolded protein response [PMID 16184190]
92. protein binding, enabled by nsf-1 [physical interaction: PMID 11559592, PMID 14704431, PMID 26780296]
   part of: IRE1-mediated unfolded protein response [PMID 16184190]
93. activity of der-2 [no data found: GO_REF:0000015]
   part of: IRE1-mediated unfolded protein response [PMID 16184190]
94. protein binding, enabled by cup-2 [physical interaction: PMID 19123269]
   part of: IRE1-mediated unfolded protein response [PMID 16184190]
95. mannosyl-oligosaccharide 1,2-alpha-mannosidase activity, enabled by C47E12.3 [biological aspect of ancestor, evidence: GO_REF:0000002, GO_REF:0000033]
   part of: IRE1-mediated unfolded protein response [PMID 16184190]
96. ER lumen protein retrieval receptor activity, enabled by erd-2.1 [evidence: GO_REF:0000002]
   part of: IRE1-mediated unfolded protein response [PMID 16184190]
97. activity of rer-1 [no data found: GO_REF:0000015]
   part of: IRE1-mediated unfolded protein response [PMID 16184190]
98. ubiquitin-protein transferase activity, enabled by ubc-13 [direct assay: PMID 15530417]
   part of: IRE1-mediated unfolded protein response [PMID 16184190]
99. protein domain specific binding, enabled by F54C8.7 [evidence: GO_REF:0000002]
   part of: IRE1-mediated unfolded protein response [PMID 16184190]
100. GTPase-dependent fusogenic activity, enabled by atln-1 [sequence similarity: GO_REF:0000024]
   part of: IRE1-mediated unfolded protein response [PMID 16184190]
101. DNA-binding transcription activator activity, RNA polymerase II-specific, enabled by let-607 [biological aspect of ancestor: GO_REF:0000033]
   part of: IRE1-mediated unfolded protein response [PMID 16184190]
102. protein folding chaperone, enabled by CELE_T24H7.2 [biological aspect of ancestor: GO_REF:0000033]
   part of: IRE1-mediated unfolded protein response [PMID 16184190]
103. GTPase activator activity, enabled by rfgp-1 [biological aspect of ancestor, evidence: GO_REF:0000002, GO_REF:0000033]
   part of: IRE1-mediated unfolded protein response [PMID 16184190]
104. GTPase activator activity, enabled by rfgp-2 [biological aspect of ancestor, evidence: GO_REF:0000002, GO_REF:0000033]
   part of: IRE1-mediated unfolded protein response [PMID 16184190]
105. cargo receptor activity, enabled by tmed-1 [biological aspect of ancestor, sequence similarity: GO_REF:0000024, GO_REF:0000033]
   part of: IRE1-mediated unfolded protein response [PMID 16184190]
106. cargo receptor activity, enabled by ile-1 [sequence similarity: GO_REF:0000024]
   part of: IRE1-mediated unfolded protein response [PMID 16184190]
107. activity of CELE_R07E5.7 [no data found: GO_REF:0000015]
   part of: IRE1-mediated unfolded protein response [PMID 16184190]
108. SNAP receptor activity, enabled by sec-22 [biological aspect of ancestor: GO_REF:0000033]
   part of: IRE1-mediated unfolded protein response [PMID 16184190]
109. mRNA binding, enabled by CELE_F18H3.4 [biological aspect of ancestor: GO_REF:0000033]
   part of: IRE1-mediated unfolded protein response [PMID 16184190]
110. soluble NSF attachment protein activity, enabled by snap-1 [biological aspect of ancestor: GO_REF:0000033]
   part of: IRE1-mediated unfolded protein response [PMID 16184190]
111. glutathione transferase activity, enabled by gst-1 [direct assay, evidence: GO_REF:0000002, GO_REF:0000003, PMID 20392130]
   part of: IRE1-mediated unfolded protein response [PMID 16184190]
112. riboflavin transmembrane transporter activity, enabled by rft-2 [direct assay, evidence: GO_REF:0000002, PMID 23483992]
   part of: IRE1-mediated unfolded protein response [PMID 16184190]
113. RNA polymerase II transcription regulatory region sequence-specific DNA binding, enabled by sox-2 [direct assay: PMID 26341465]
   part of: IRE1-mediated unfolded protein response [PMID 16184190]
114. choline kinase activity, enabled by ckb-4 [direct assay: PMID 12758145]
   part of: IRE1-mediated unfolded protein response [PMID 16184190]
115. catalytic activity, enabled by ech-3 [evidence: GO_REF:0000002]
   part of: IRE1-mediated unfolded protein response [PMID 16184190]
116. structural constituent of cuticle, enabled by col-89 [evidence: GO_REF:0000002]
   part of: IRE1-mediated unfolded protein response [PMID 16184190]
117. GDP phosphatase activity, enabled by apy-1 [biological aspect of ancestor, genetic interaction, mutant phenotype: GO_REF:0000033, PMID 18216284]
   part of: IRE1-mediated unfolded protein response [PMID 18216284]
118. ATP hydrolysis activity, enabled by stc-1 [biological aspect of ancestor, sequence similarity: GO_REF:0000033, PMID 9358068]
   part of: IRE1-mediated unfolded protein response [PMID 15907843]
119. unfolded protein holdase activity, enabled by hsp-16.1 [sequence similarity: PMID 4033652]
   part of: IRE1-mediated unfolded protein response [PMID 12186849]
120. carbohydrate binding, enabled by clec-121 [evidence: GO_REF:0000104]
   part of: IRE1-mediated unfolded protein response [PMID 16184190]
121. UDP-glucose:glycoprotein glucosyltransferase activity, enabled by uggt-2 [biological aspect of ancestor: GO_REF:0000033]
   part of: IRE1-mediated unfolded protein response [PMID 22073243]

Gene products: C14B9.2, C36B7.6, C47E12.3, CELE_F18H3.4, CELE_F22E5.6, CELE_F41B4.3, CELE_F46C5.9, CELE_R07E5.7, CELE_R12E2.13, CELE_T06D8.9, CELE_T13C5.6, CELE_T14G8.3, CELE_T24H7.2, CELE_Y38F1A.2, CELE_Y41C4A.11, CELE_Y41E3.8, CELE_Y54G2A.18, CELE_ZK1307.8, F52B11.2, F54C8.7, acl-12, acs-11, apy-1, atln-1, bca-1, bre-1, bus-5, calu-1, catp-3, cdc-48.2, cdkr-3, cdr-4, ckb-2, ckb-4, clec-121, cnx-1, col-109, col-89, crld-1, crt-1, cup-2, cutc-1, der-2, dhhc-10, dnj-27, dnj-28, dpy-18, dsc-4, ech-3, erd-2.1, ero-1, fipr-24, fis-2, frpr-11, gad-3, gale-1, ger-1, gfat-1, gly-5, gst-1, hsp-16.1, hsp-16.41, hsp-16.48, hsp-3, hsp-70, hut-1, idpc-2, idpc-5, ile-1, imp-2, ire-1, irld-6, lec-8, let-607, lips-11, lonp-1, mals-1, mpdu-1, nlp-28, nsf-1, octr-1, ostb-1, pdi-1, pdi-2, pdi-6, pept-2, rer-1, rfgp-1, rfgp-2, rft-2, rrf-2, rtcb-1, sca-1, sdz-35, sec-11, sec-12, sec-22, sel-1, sel-11, skn-1, snap-1, sox-2, spcs-1, spcs-2, spcs-3, sre-23, srp-7, stc-1, tag-335, tag-353, tmed-1, ubc-13, ubxn-1, uggt-1, uggt-2, unc-68, vsra-1, warf-1, xbp-1

Model: C. elegans IRE-1 mediated unfolded protein response